Ortholog: tRNA pseudouridine38/39 synthase
KEGG ortholog K01855
Symbol: PUS3, DEG1
EC: 5.4.99.45

Diseases
  Autosomal recessive intellectual developmental disorder (H00768)

Functional classification
  KEGG Orthology (KO) > Brite Hierarchies > Protein families: genetic information processing > Transfer RNA biogenesis
  Enzymes > 5. Isomerases > 5.4  Intramolecular transferases > 5.4.99  Transferring other groups > 5.4.99.45  tRNA pseudouridine38/39 synthase
  Transfer RNA biogenesis > Eukaryotic type > tRNA modification factors > Psudouridine synthases

Genes in model organisms
  Homo sapiens (human): PUS3
  Mus musculus (house mouse): Pus3
  Drosophila melanogaster (fruit fly): CG3045
  Caenorhabditis elegans (nematode): tag-124
  Saccharomyces cerevisiae (budding yeast): DEG1
  Arabidopsis thaliana (thale cress): AT1G34150
  Rattus norvegicus (rat): Pus3
  Danio rerio (zebrafish): pus3
  Schizosaccharomyces pombe (fission yeast): deg1
  Oryza sativa japonica (Japanese rice): 4332977

Cross-references
  COG: COG0101
  GO: 0009982

References
  Chen J and Patton JR. Pseudouridine synthase 3 from mouse modifies the anticodon loop of tRNA. Biochemistry 39:12723-30 (2000) doi:10.1021/bi001109m
